EC 4.2.3.110, (+)-sabinene synthase (SABIO-RK enzyme)
Other names: geranyl-diphosphate diphosphate-lyase [cyclizing, (+)-sabinene-forming]
Class: Lyases > Carbon-oxygen lyases > Acting on phosphates

Reactions measured:
- Geranyl diphosphate <-> Diphosphate + (+)-Sabinene